Pathway figure: The molecular mechanism underlying EM-2 inhibiting the proliferation of LC and BC cells
Paper: Autophagy inhibition induced by EM-2 augments apoptosis via ROS-mediated ATM-Chk2-p53-p21 and MAPK pathway in lung and breast carcinoma. Jinxia Cheng, et al. Front Pharmacol. 2025;16(NA). PMC12202350, F11
Candidate Homo sapiens genes, from OCR of the figure and alias matching: ATM, BID, BAX

Caption: A schematic representation of the molecular mechanism underlying EM-2 inhibiting the proliferation of LC and BC cells. EM-2 inhibited autophagy and then simultaneously triggered ER stress-mediated apoptosis and ROS-mediated apoptosis. Furthermore, the accumulation of ROS enhanced apoptosis via activating ATM-Chk2-p53-p21 pathway and MAPK pathway
